MNXR200363: reaction in the MetaNetX namespace

Reaction: diphosphate (MNXM11) + (L-phenylalanyl)adenylate (MNXM1560069) = H(+) (MNXM1) + ATP (MNXM3) + L-phenylalanine (MNXM741664)
Mass and charge balanced.

The same reaction in each source database:
- MetaCyc RXN-23892: L-phenylalanine + ATP + H+ => (L-phenylalanyl)adenylate + diphosphate
